CNGA4: pathway-derived functional interactions
Reactome functional interaction network. Organism: Homo sapiens.

- CNGA4 is functionally linked, without direction, to [same complex, shared input] EXOC1, EXOC2, EXOC3, EXOC4, EXOC5, EXOC6, EXOC7, EXOC8.
- CNGA4 is functionally linked, without direction, to [same complex] ASAP1, CNGA2, CNGB1, RAB11A, RAB11FIP3, RAB3IP, RAB8A.